SMARCD1 (Homo sapiens): relations recorded in Comparative Toxicogenomics Database
Pathway Commons computed the links between genes from records about chemicals. Many just mean that two genes share a chemical or a treatment in the cited papers.

SMARCD1 has its expression controlled by INS [PMID 28628672].
SMARCD1 is affected by 2,3,7,8-tetrachlorodibenzodioxine [PMID 11489354]; 2-methylcholine [PMID 21179406]; 3-isobutyl-1-methyl-7H-xanthine [PMID 28628672]; Vanadium [PMID 19000753]; all-trans-retinoic acid [PMID 33167477]; aristolochic acid A [PMID 33212167]; bisphenol F [PMID 28628672]; butanal [PMID 26079696]; carmustine [PMID 15980968]; cobalt dichloride [PMID 19320972]; dexamethasone [PMID 28628672]; doxorubicin [PMID 29803840]; indometacin [PMID 28628672]; lead(0) [PMID 28903495]; valproic acid [PMID 23179753].